SynGO synapse annotation of Hnrnph2
GO-CAM causal activity model. Organism: Rattus norvegicus.
Rationale: PSDs were isolated from the forebrains of 30 days old untreated rats and analysed by mass spectrometry. 13/11/2017 Pim - Protein listed as "Heterogeneous nuclear ribonucleoprotein H" accession 9845253. Experimental description: 30-days-old rats; subspecies not specified.

Annotated activities:
1. activity of Hnrnph2 [PMID 14532281]
   occurs in: postsynaptic density (part of forebrain) [PMID 14532281]

Gene products: Hnrnph2